Caption: The IDO pathway effects to slow the immune response, anti-CTLA-4 blocks CTLA-4 from binding CD80. When CTLA-4 binds to CD80 (B7), it starts a series of pathway steps. One of these is activation of the IDO pathway, which converts tryptophan to kynurenine. The lowering of available tryptophan and elevation of kynurenine levels slow the immune reaction of the dendritic cell, T cells, and perhaps other immune system cells. If a cancer cell increases its internal IDO pathway, by “Darwinian revolution,” it will produce similar environmental levels of tryptophan and kynurenine; thus, the environment will tell the immune system to slow or stop, allowing the cancer cell to grow unchecked. Treatment with anti-CTLA-4 will stop the binding to CD80 and allows the T cell to remain activated.Abbreviations: CTLA-4, cytotoxic T-lymphocyte associated antigen-4; IDO, indoleamine 2,3-dioxygenase; MHC, major histocompatibility complex; TCR, T-cell receptor surface complex.
Paper: How Cancers Escape Immune Destruction and Mechanisms of Action for the New Significantly Active Immune Therapies: Helping Nonimmunologists Decipher Recent Advances. Jonathan L. Messerschmidt, et al. Oncologist. 2016 Feb;21(2):233-243. PMC4746082, F6
Pathway figure: IDO pathway effects to slow the immune response, anti-CTLA-4 blocks CTLA-4 from binding CD80
